Olfr1141 (MGI:MGI:3030975)
GO-CAM causal activity model. Organism: Mus musculus.

Annotated activities:
- Or5w17 acts causally upstream of or within sensory perception of smell [PMID 14611657]
- Or5w17 acts causally upstream of or within G protein-coupled receptor signaling pathway [PMID 14611657]
- Or5w17 has olfactory receptor activity [PMID 14611657]
Other statements:
- Or5w17 (located in membrane) [PMID 14611657]